MNXR147329: UDP-D-xylose:dolichyl-phosphate D-xylosyltransferase

Reaction: UDP (MNXM1102128) + dolichyl D-xylosyl phosphate (MNXM735389) = UDP-alpha-D-xylose (MNXM1363954) + C80 dolichol phosphate (MNXM731232)
Mass and charge balanced.
EC numbers: 2.4.2.32 (dolichyl-phosphate D-xylosyltransferase)

The same reaction in each source database:
- MetaCyc 2.4.2.32-RXN: UDP-alpha-D-xylose + a dolichyl phosphate => dolichyl D-xylosyl phosphate + UDP
- ModelSEED rxn17622 (UDP-D-xylose:dolichyl-phosphate D-xylosyltransferase; 2.4.2.32-RXN.c; dolichyl-phosphate D-xylosyltransferase): H+ + UDP-xylose + DOLICHOLP = UDP + CPD-175
